Negative regulation of MC4R receptor activity by OPN3 via G-alpha-i (inhibitory)_Food intake (Human)
Organism: Homo sapiens
Type: Gene Ontology causal activity model

Activities in causal order:
1. receptor ligand activity, enabled by POMC [PMID 8392067]
   input: MC4R [PMID 8392067]
   occurs in: extracellular region [PMID 8392067]
   part of: adenylate cyclase-activating G protein-coupled receptor signaling pathway (part of negative regulation of appetite) [PMID 8392067]
   directly positively regulates (+) step 2 (MC4R melanocyte-stimulating hormone receptor activity) [PMID 8463333]

2. melanocyte-stimulating hormone receptor activity, enabled by MC4R [PMID 33858992]
   input: GNAS [PMID 33858992]
   occurs in: non-motile cilium membrane [PMID 29311635]
   part of: adenylate cyclase-activating G protein-coupled receptor signaling pathway (part of negative regulation of appetite) [PMID 33858992]
   directly positively regulates (+) step 3 (GNAS G protein activity) [PMID 8463333]

3. G protein activity, enabled by GNAS [PMID 17110384]
   occurs in: cytoplasmic side of plasma membrane [PMID 12135370]
   part of: adenylate cyclase-activating G protein-coupled receptor signaling pathway [PMID 17110384]
   directly positively regulates (+) step 6 (ADCY3 adenylate cyclase activity) [PMID 17110384]

4. G protein-coupled receptor activity, enabled by OPN3 [PMID 39951488]
   input: GNAI1 [PMID 39951488]
   occurs in: plasma membrane [PMID 39951488]
   part of: adenylate cyclase-inhibiting G protein-coupled receptor signaling pathway (part of negative regulation of melanin biosynthetic process) [PMID 39951488]
   is constitutively upstream of step 5 (GNAI1 G protein activity) [PMID 39951488]

5. G protein activity, enabled by GNAI1 [PMID 33762731]
   occurs in: cytoplasmic side of plasma membrane [PMID 17635935]
   part of: adenylate cyclase-inhibiting G protein-coupled receptor signaling pathway [PMID 34239069]
   directly negatively regulates (-) step 6 (ADCY3 adenylate cyclase activity) [PMID 33762731]

6. adenylate cyclase activity, enabled by ADCY3 [GO_REF:0000024]
   occurs in: non-motile cilium membrane [PMID 29311635]
   output: 3',5'-cyclic AMP [PMID 17916776, PMID 23842570]
   part of: adenylate cyclase-activating G protein-coupled receptor signaling pathway [GO_REF:0000024]

Gene products: ADCY3, GNAI1, GNAS, MC4R, OPN3, POMC